A pathway in Bos taurus.

How the pathway is wired (the order is not curated; it follows the arrows of the diagram):
1. O2 leads to H2O2
2. FADH2 leads to FAD
3. Serine leads to Pyruvate
4. Serine <-> Glycine (catalysed by (SHMT1, SHMT2))
5. Glycine leads to Heme
6. Glycine leads to Glutathione
7. Glycine leads to Purines
8. Glycine leads to Bile Salts
9. Glycine leads to Creatine
10. Glycine <-> Serine (also taking part, side not shown in the drawing: MTHF; catalysed by MTHFR)
11. Glycine leads to a-Iminoacetate + FADH2 (catalysed by Glycine Oxidase; promoted by FAD)
12. a-Iminoacetate leads to Glyoxalate + NH3 (promoted by H2O)
13. Glyoxalate + Glutamate leads to Glycine + a-Ketoglutarate (catalysed by Glycine Transaminase)
14. Glyoxalate leads to Oxalate

Members (3): SHMT1, SHMT2, MTHFR

Compounds: Serine (Chemspider 597), Pyruvate (Chemspider 96901), Glutamate (Chemspider 4302384), MTHF (Chemspider 97272), Bile Salts, Glycine (HMDB0000123), Creatine, Heme, Purines (CHEBI:26401), a-Iminoacetate, Glyoxalate, Oxalate, Glutathione

Pathway name: Glycine metabolism
Organism: Bos taurus. WikiPathways WP3142.
This pathway was inferred from Homo sapiens pathway WP1495 with a 60.0% conversion rate.
Classified as: glycine metabolic pathway

Glycine is degraded through three pathways: The glycine cleavage system (GCS); by serine hydroxymethyltransferase, and conversion to glyoxylate. In animals, the main pathway is GCS, which is essentially the reverse of the glycine synthase pathway.
Degradation of by serine hydroxymethyltransferase happens in two steps. First, glycine is converted to serine by serine hydroxymethyl transferase. Serine is then converted to pyruvate by serine dehydratase. 
Glycine can also be converted to glyoxylate by D-amino acid oxidase. Glyoxylate is then oxidized by hepatic lactate dehydrogenase to oxalate.
Description adapted from Wikipedia.

Diagram labels: Glucogenic AA; Spontaneous